Compound: Nodularin
KEGG compound C15713

## Properties
- Formula: C41H60N8O10
- Exact mass: 824.4432
- Mol weight: 824.96
- Sequence: 0 Phenylacetate  1 Mtd  2 Mtd  3 Maa  4 Mtn  5 D-Glu  6 MeDhb 7 D-MeAsp  8 Arg  (Cyclization: 5-8)
- Type: PKNRP
- Organism: Nodularia spumigena
- Gene: 0-1 NdaC [UP:Q847C6]; 2-3 NdaD [UP:Q847C5]; 4-5 NdaF [UP:Q847C3]; 6-7 NdaA [UP:Q847C7]; 8 NdaB [UP:Q847C8]

## Classification
- Natural toxins > Cyanotoxins > Peptides > Others

## Comment
- 6 MeDhb, N-methyldehydrobutyrine is modified from L-Thr by methylation (NdaA [UP:Q847C7]) and dehydration (NdaH [UP:Q847C1]).
- 7 D-MeAsp is D-erythro-beta-methylaspartic acid.

## Cross-references
- CAS: 118399-22-7
- PubChem: 47205039
- ChEBI: 80043
- J-GLOBAL: J455.688G
